Phenoxybenzamine
Oryctolagus cuniculus, Comparative Toxicogenomics Database, MeSH D010643

Effects on cell and tissue processes:
- Phenoxybenzamine affects the reaction [Cnidarian Venoms results in increased regulation of blood pressure], in Arteries (PMID 4396129)
- Phenoxybenzamine results in decreased regulation of blood pressure, in Arteries (PMID 4396129)
